NR2F1: pathway-derived functional interactions
Reactome functional interaction network. Organism: Homo sapiens.

- NR2F1 acts on and is inhibited (-) by [activation, inhibition] JUN, RELA.
- NR2F1 inhibits (-) and is acted on by [activation, inhibition] SP1.
- NR2F1 is acted on by [expression control] CTBP2, EP300, JUND, SRF, SUZ12, TCF12, ZNF263, ZZZ3.
- NR2F1 is functionally linked, without direction, to [same complex, shared input] MED1, NCOR1, NCOR2.
- NR2F1 is inhibited by (-) [inhibition, same complex, shared input] PPARA.